One subsystem of iEcE24377_1341, a genome-scale metabolic model of Escherichia coli O139:H28 str. E24377A: 384 reactions.

Boundary reactions, extracellular space, leaves the system: 5-Dehydro-D-gluconate; L-alanine-D-glutamate-meso-2,6-diaminoheptanedioate; L-alanine-D-glutamate-meso-2,6-diaminoheptanedioate-D-alanine; 5-Methylthio-D-ribose; L-alanine-D-glutamate; 3 UMP; Acetate; L-alanine-L-glutamate; 4-Aminobutanoate; Acetoacetate; 4-Hydroxyphenylacetaldehyde; Acetaldehyde; N-Acetyl-D-galactosamine; N-Acetyl-D-galactosamine 1-phosphate; N-Acetyl-D-glucosamine; (R)-Propane-1,2-diol; (S)-Propane-1,2-diol; 1,4-alpha-D-glucan; Deoxyuridine; N-Acetyl-D-glucosamine 1-phosphate; 1,5-Diaminopentane; 2',3'-Cyclic AMP; (enterobacterial common antigen)x4 core oligosaccharide lipid A; 2',3'-Cyclic CMP; N-Acetyl-D-mannosamine; 2',3'-Cyclic GMP; 2',3'-Cyclic UMP; 2,3-diaminopropionate; Meso-2,6-Diaminoheptanedioate; 2-Dehydro-3-deoxy-D-gluconate; 3,4-Dihydroxyphenylacetaldehyde; 3 AMP; 3 CMP; Guanosine 3 phosphate; 3-hydroxycinnamic acid; Phosphoethanolamine KDO(2)-lipid (A); Enterochelin; Ethanolamine; Ethanesulfonate; Ethanol; D-Fructose 6-phosphate; Formaldehyde; Fe(III)dicitrate; Ferric 2,3-dihydroxybenzoylserine; Fe(III)hydroxamate; Fe(III)hydoxamate, unloaded; Ferrichrome; 3-Hydroxypropanoate; 3-(3-hydroxy-phenyl)propionate; Ferrichrome minus Fe(III); N-Acetylmuramate; Fe-enterobactin; Generic ferrioxamine-Fe-III; N-Acetylneuraminate; Ferroxamine minus Fe(3); 4-Amino-4-deoxy-L-arabinose modified core oligosaccharide lipid A; Formate; D-Fructose; O-Acetyl-L-serine; Fructoselysine; D-Fructuronate; L-Fucose; Fumarate; L-Idonate; L-Isoleucine; IMP; Indole; Fusidic acid; D-Glucose 1-phosphate; Myo-Inositol; Adenine; Inosine; Isethionic acid; Sn-Glycero-3-phosphocholine; Sn-Glycero-3-phosphoethanolamine; Glycerophosphoglycerol; Sn-Glycero-3-phospho-1-inositol; KDO(2)-lipid IV(A); Adenosine; D-Lactate; Glycerophosphoserine; Adenosylcobalamin; D-Glucose 6-phosphate; D-Galactose; L-Lactate; Lactose; L-Leucine; Beta D-Galactose; Silver; Alpha-D-Galactose 1-phosphate; D-Galactarate; KDO(2)-lipid (A); Cold adapted KDO(2)-lipid (A); Lipoate; D-Galactonate; L-Lysine; L-Lyxose; D-Malate; L-Malate; L-Galactonate; Galactitol; Maltose; Maltohexaose; D-Galacturonate; D-Glucosamine; Maltopentaose; Agmatine; Maltotriose; Maltotetraose; D-Glucosamine 6-phosphate; Gamma-butyrobetaine; GDP; D-Mannose; 2-Oxoglutarate; D-Mannose 6-phosphate; 2(alpha-D-Mannosyl)-D-glycerate; D-Gluconate; Melibiose; Beta-Alanine; Methanol; D-Methionine; D-Glucarate; D-Glucuronate; L-Methionine; D-Alanine; L-methionine-R-sulfoxide; L-Methionine Sulfoxide; D-Glucuronate 1-phosphate; L-Glutamine; L-Glutamate; Minocycline; L-Alanine; Myo-Inositol hexakisphosphate; S-Methyl-L-methionine; D-Mannitol; Glycine; D-Glyceraldehyde; Glycine betaine; Glycerol; (R)-Glycerate; Glycerol 2-phosphate; Methanesulfonate; Glycerol 3-phosphate; Nitrous oxide; D-Alanyl-D-alanine; Nicotinate; Glycolate; GMP; Guanosine; Oxidized glutathione.

Boundary reactions, extracellular space, leaves the system: Reduced glutathione; D-Allose; GTP; Guanine; NMN; Nitric oxide; Nitrite; Allantoin; Hydrogen; Nitrate; Novobiocin; AMP; Hydrogen peroxide; Hydrogen sulfide; Hepta-acylated core oligosaccharide lipid A (E. coli); Hepta-acylated KDO(2)-lipid (A); (O16 antigen)x4 core oligosaccharide lipid A; Superoxide anion; Octadecanoate (n-C18:0); Octadecenoate (n-C18:1); Octanoate (n-C8:0); Hexadecanoate (n-C16:0); Hexadecenoate (n-C16:1); Ornithine; Mercury charged 2; N-Acetyl-D-glucosamine(anhydrous)N-Acetylmuramic acid; L-Histidine; L-Homoserine; Orotate; Phenylacetaldehyde; Phenethylamine; L-Phenylalanine; Hexanoate (n-C6:0); Hypoxanthine; L-Arabinose; Protoheme; (R)-Pantothenate; Propionate (n-C3:0); Rifampin; Propanal; Arbutin; Phenylpropanoate; Phosphonate; D-Ribose; L-Rhamnose; D-Sorbitol; L-Proline; L-Prolinylglycine; D-Serine; L-Serine; Psicoselysine; O-Phospho-L-serine; Putrescine; Pyridoxamine; Shikimate; Aerobactin minus Fe3; Sulfur dioxide; Sulfite; Pyridoxal; Pyridoxine; Pyruvate; Quinate; Alpha-D-Ribose 5-phosphate; Spermidine; Succinate; Aerobactin; Sucrose; Sulfoacetate; D-tartrate; L-Arginine; L-tartrate; Taurine; L-Ascorbate; Thiocyanate; Thiamin; L-Asparagine; L-Threonine; L-Threonine O-3-phosphate; Thymine; Thymidine; Trimethylamine; Trimethylamine N-oxide; Trehalose; L-Tryptophan; Arsenite; Thiosulfate; Tetradecanoate (n-C14:0); Tetradecenoate (n-C14:1); Tetracycline; L-Aspartate; Tyramine; Biotin; L-Tyrosine; Phosphotyrosine; UDP-N-acetyl-D-glucosamine; UDP-N-acetyl-D-galactosamine; UDPglucose; UDPgalactose; UDP-D-glucuronate; UMP; Butyrate (n-C4:0); Uracil; Urea; Uridine; L-Valine; Butanesulfonate; Xanthine; Xanthosine 5'-phosphate; Xanthosine; D-Xylose; L-Xylulose; Cobinamide; Cadmium; Cys Gly; Choline; N,N'-diacetylchitobiose; Citrate; Chloramphenicol; CMP; Core oligosaccharide lipid A; Core oligosaccharide lipid A diphosphate; Coprogen; Coprogen unloaded (no Fe(III)); L-Carnitine; D-Carnitine; Cytosine; Cu+; Hydrogen cyanide; Cyanate; D-Cysteine; L-Cysteine; Cytidine; Deoxyadenosine; DAMP; Decanoate (n-C10:0); DCMP; Deoxycytidine; Dodecanoate (n-C12:0); DGMP; Deoxyguanosine; Dihydroxyacetone; DIMP C10H12N4O7P; Deoxyinosine; Dimethyl sulfide; Dimethyl sulfoxide; Dopamine; Doxorubicin; DTMP; DUMP; Ferrioxamine-E.

Boundary reactions, extracellular space, leaves the system: Phosphoenolpyruvate; 2-3-dihydroxybenzoylserine trimer; Tetrathionate; Salmochelin-S4; D-Tagatose; Oxaloacetate; Salmochelin-S2-Fe-III; 4-Hydroxyphenylacetate; 4-Aminobenzoate; L Cystine; Cis-Aconitate; 2-3-dihydroxybenzoylserine trimer-Fe-III; Deoxyribose; Ferrioxamine-B-fe; Salmochelin-S4-Fe-III; D-Glycerate 2-phosphate; Tricarballylate; Ferrioxamine-B; Trithionate; 4-Hydroxy-L-threonine; Ferrioxamine-E-fe; Formamide; Salmochelin-S2; Membrane LPS mixture; Salmochelin-SX; 2-Aminoethylphosphonate; N Ribosylnicotinamide; Aminoimidazole-riboside; 1-deoxy-D-xylulose; Isocitrate; O-antigen-x20-core-oligosaccharide-lipid-A; 3-Phospho-D-glycerate; Undecaprenyl diphosphate galactose-rhamnose-mannose-abequose; Ferrioxamine-G-fe; Undecaprenyl diphosphate galactose-rhamnose-mannose-abequose-acetyl; L-gulonate; Residual-atoms-of-reaction-DMBZIDSYN; Ferrioxamine-G; Iron; KO-KDO-LIPID A; 3 Hydroxyphenylacetic acid; Diacetyl C4H6O2; R R 2 3 Butanediol C4H10O2; Ribitol; Cellobiose; Benzoate; 1,3-Propanediol; D-Arabitol; 3 Nitrotyramine; 6 Aminopenicillanic acid; 4 Hydroxyphenylacetic acid; Penicillin G; Phenylacetic acid; Salicin; D Galactosamine; Raffinose; O6 antigen x4 core oligosaccharide lipid A; D Arabinose.

Boundary reactions, extracellular space, both ways: Fe2+; Iron (Fe3+); Potassium; D-Glucose; Magnesium; Manganese; Molybdate; Sodium; Ammonium; Nickel; H+; H2O; O2; Phosphate; Selenate; Selenite; Sulfate; Tungstate; Calcium; Zinc; Cob(I)alamin; Chloride; CO2; Co2+; Copper.

Boundary reactions, extracellular space, closed by default: Chitobiose.

Subsystem: Extracellular exchange